Reaction: H2O + 1,3,4,6-Tetrachloro-1,4-cyclohexadiene <-> HCl + 2,4,5-Trichloro-2,5-cyclohexadiene-1-ol (SABIO-RK)
Pathways: Aminobenzoate degradation; Chlorocyclohexane and chlorobenzene degradation; Metabolic pathways; Microbial metabolism in diverse environments
KEGG Reaction: R05369